Reaction class: C1b-C2b:*-*:C1a+C1c-C1a+C2c; C1c-C2c:*-*:C1b+C1b+C1c-C1b+C2b+C1c
KEGG reaction class RC01887 (atom-type changes at the reaction centre, the different atoms and the matched atoms)

Substrate-product pairs
  beta-Sitosterol / Isofucosterol

Reactions
  Isofucosterol + NADPH + H+ <=> beta-Sitosterol + NADP+ (R07488)

Pathways
  Steroid biosynthesis (rn00100)
  Metabolic pathways (rn01100)
  Biosynthesis of secondary metabolites (rn01110)

Orthologs
  Delta24-sterol reductase [EC:1.3.1.72 1.3.1.-] (K09828)
